Proposed synthesis mechanisms of alkylpyrazines (2,5-DMP, TMP, 2,3,5,6-tetramethylpyrazine [TTMP], and alkylpyrazines containing a monomethyl semi-ring) in B
An Alkylpyrazine Synthesis Mechanism Involving l-Threonine-3-Dehydrogenase Describes the Production of 2,5-Dimethylpyrazine and 2,3,5-Trimethylpyrazine by Bacillus subtilis. Lijie Zhang, et al. Appl Environ Microbiol. 2019 Dec 15;85(24):e01807-19. PMC6881806, F6

Proposed synthesis mechanisms of alkylpyrazines (2,5-DMP, TMP, 2,3,5,6-tetramethylpyrazine [TTMP], and alkylpyrazines containing a monomethyl semi-ring) in B. subtilis. EM, Embden-Meyerhof pathway; TDH, l-threonine-3-dehydrogenase; KBL, 2-amino-3-ketobutyrate CoA ligase; ALS, α-acetolactate synthase; ALDC, α-acetolactate decarboxylase; S, spontaneous reaction under standard temperature and pressure.
